Computational Identification of Transcriptional Regulators in Human Endotoxemia
Computational Identification of Transcriptional Regulators in Human Endotoxemia. Tung T. Nguyen, et al. PLoS One. 2011;6(5):e18889. PMC3103499, F3

The clustering and selection step extracts a ‘clusterable’ subset of differentially expressed probesets and cluster it into a number of expression patterns. Subsequently, pathway enrichment is performed in each pattern and relevant significant pathways are selected based on literature information. The process of CRM searching is then applied to each gene battery which is a group of genes that belong to an expression pattern and a particular pathway. Eventually, 34 TFs are identified as human inflammation-relevant transcriptional regulators. The results show a highly dynamic perspective of regulation and interactions between genes, functions, and TF across the time.

Automatic matches of the figure's words to Homo sapiens gene names (unchecked): MZF1, IL1B, MDH1, MDH2, PDHB, TNF, TNFRSF10C, IRAK3, CSF3R, TRA, IDH3A, CCL20, FAS, ACLY, CFLAR, CASP10, INHBB, GLO1, CXCL2
